Curated chemical-gene interactions, Comparative Toxicogenomics Database
Organism: Mus musculus

The compound analog results in increased activity of protein:
- Ahr (PMID 25654323)

The compound results in increased activity of protein:
- Ahr (PMID 25654323)

Compound: 1,2,3,4,6,7,8-heptachlorodibenzofuran (MeSH C473650)
